Organism: Homo sapiens

Steps (the source gives no order; links and order are inferred where one step's product is used by another):

1. Transport
Equation: RELA [cytoplasm] → RELA [Nucleus]
PMID: 12387745, 18292573, 1942228
Followed by: step 2

2. Phosphorylation
Equation: RELA → RELA {O-phospho-serine at 536}
Compartment: Nucleus

3. Binding
Participants: TRAF5, LTBR
Compartment: plasma membrane
PMID: 8663299, 14517219

4. Binding
Participants: RELB, NFKB2
Compartment: Nucleus
PMID: 12709443, 12505990, 16195333, 12387745

5. Binding
Participants: NFKB2
Compartment: Nucleus
PMID: 16195333

6. Binding
Participants: TNFRSF1B, LTB:LTA
Compartment: plasma membrane
Where:
  LTB:LTA = complex of LTB, LTA
PMID: 8621492

7. Binding
Participants: LTBR, TRAF3
Compartment: Nucleus
PMID: 10753918, 9122217

8. Binding
Participants: LTB:LTA, LTBR
Compartment: plasma membrane
PMID: 8621492

9. Transport
Equation: NFKB2 [cytoplasm] → NFKB2 [Nucleus]
PMID: 18292573, 1942228, 12556537

10. Transport
Equation: NFKB1:RELA [cytoplasm] → NFKB1:RELA [Nucleus]
Where:
  NFKB1:RELA = complex of NFKB1, RELA
PMID: 15546385

11. Binding
Participants: NFKB1, RELA
Compartment: Nucleus
PMID: 16195333, 18292573

12. Transport
Equation: RELB [cytoplasm] → RELB [Nucleus]
PMID: 18292573, 1942228, 12556537

13. Binding
Participants: NFKB2, RELA
Compartment: Nucleus
PMID: 12709443, 12387745

14. Binding
Participants: LTBR, LTA:LTB
Compartment: plasma membrane
Where:
  LTA:LTB = complex of LTA, LTB
PMID: 15771586, 15546385

15. Binding
Participants: TRAF2, LTBR
Compartment: plasma membrane
PMID: 14517219

16. Binding
Participants: LTBR, LTB:LTA
Compartment: plasma membrane
PMID: 8621492

17. Binding
Participants: LTB:LTA, TNFRSF1A
Compartment: plasma membrane
PMID: 8171323

18. Binding
Participants: LTA, LTB
Compartment: plasma membrane
PMID: 7995952, 9317127

19. Binding
Participants: TNFRSF1B, LTB:LTA
Compartment: plasma membrane
PMID: 8621492

20. Transport
Equation: NFKB2:RELB [cytoplasm] → NFKB2:RELB [Nucleus]
Where:
  NFKB2:RELB = complex of NFKB2, RELB
PMID: 15546385, 12387745, 1942228

21. Phosphorylation
Equation: JUN → JUN {phosphorylated}
Compartment: Nucleus

22. Phosphorylation
Equation: RELB → RELB {phosphorylated}
Compartment: Nucleus

23. Protein cleavage
Equation: NFKBIA → NFKBIA
Compartment: cytoplasm

24. Phosphorylation
Equation: NFKB2 → NFKB2 {phosphorylated}
Compartment: Nucleus

25. Phosphorylation
Equation: NFKB1 → NFKB1 {phosphorylated}
Compartment: Nucleus

Members (14): JUN, LTA, LTB, LTBR, NFKB1, NFKB2, NFKBIA, RELA, RELB, TNFRSF1A, TNFRSF1B, TRAF2, TRAF3, TRAF5

These steps make up the pathway: TNFSF3
NetPath / Institute of Bioinformatics